SynGO synapse annotation of Cplx1
Organism: Mus musculus
Type: Gene Ontology causal activity model
Rationale: Complexin-1 is present in the presynapse (co-localizing with the synaptic vesicle marker Vglut1) in the Calyx of Held terminal of the MNTB in the brainstem (Fig.1C). Complexin-2 expression is downregulated in Calyx of Held terminals during development (Fig.11). At P21, Vglut-1 immunoreactivity does not colocalize with with Complexin-immunoreactivity in Complexin-1 KO mice (Fig.11C). Therefore, the immunoreactivity in wild-type Calyx of Held terminals at P21 must originate from the presence of Complexin-1 in the presynapse (Fig.1C). Complexin-1 immunreactivity is present in the somata of the MNTB principal neurons indicating also a postsynaptic localization. IHC was performed using an antibody (SySy, rabbit anti-Cplx-1/2) that detects Complexin-1 and -2. Complexin-1 KO mice exhibit a loss of immunoreactivity in the somata of the MNTB principal neurons (Fig 11C) indicating the specificity of the antibody.. Experimental description: Cplx1+/+ and Cplx1-/- littermates of either sex were used for most of the experiments...
Gene products: Cplx1

Annotated activities:
1. activity of Cplx1 [confocal microscopy, immunodetection assay: PMID 26019341]
   occurs in: presynapse (part of calyx of Held) [PMID 26019341]